Source: MiMeDB, the Microbial Metabolites Database

## Reactions (main precursor => main product)
5-Methyl-5,6,7,8-tetrahydromethanopterin => 5,10-Methylenetetrahydromethanopterin; enzyme: 5,10-methylenetetrahydromethanopterin reductase; found in 9 microbes, among them Methanothermobacter thermautotrophicus, Archaeoglobus fulgidus, Methanosarcina barkeri, Methanothermobacter marburgensis, Methanocaldococcus jannaschii, Methanosarcina mazei, Methanosarcina acetivorans, Methanopyrus kandleri, Methanolobus tindarius; source RHEA
L-Cystine => L-Cysteine; enzyme: Adenosine 5'-phosphosulfate reductase; found in 59 microbes, among them Mycobacterium smegmatis, Bacillus thuringiensis, Mycobacterium bovis, thermodenitrificans, Mycobacterium tuberculosis, Bacillus cytotoxicus, amyloliquefaciens, Bacillus pumilus, Bacillus weihenstephanensis, Lysinibacillus sphaericus, Mycobacterium abscessus, Anoxybacillus flavithermus, Bacillus cereus, Pseudomonas aeruginosa, Rhodococcus erythropolis, Rhodococcus opacus, Bacillus anthracis, Rhizobium sp. NGR234, Geobacillus sp. WCH70, Allochromatium vinosum, Sinorhizobium fredii, Bacillus subtilis, Rhizobium tropici, Deinococcus radiodurans, Sinorhizobium meliloti, Chelativorans sp. BNC1, Salinibacter ruber DSM 13855, Staphylococcus saprophyticus, Staphylococcus haemolyticus, Staphylococcus epidermidis, Geobacillus kaustophilus, Bacillus clausii, Oceanobacillus iheyensis, Agrobacterium tumefaciens, Mesorhizobium japonicum, Streptomyces coelicolor, Neisseria meningitidis, Bacillus halodurans, Burkholderia cepacia; source RHEA
Water => Hydroxylamine; enzyme: Hydroxylamine reductase; found in 158 microbes, among them Methanococcus vannielii, Methanothermobacter thermautotrophicus, Methanocella arvoryzae, Methanocaldococcus jannaschii, Methanosarcina mazei, Aeromonas hydrophila, Shewanella sp. ANA-3, Syntrophobacter fumaroxidans, Clostridium novyi, Escherichia coli, Yersinia enterocolitica, Shewanella sp. W3-18-1, Shewanella amazonensis, Shewanella baltica, Clostridium thermocellum, Actinobacillus pleuropneumoniae, Shewanella loihica, Burkholderia vietnamiensis, Aeromonas salmonicida, Yersinia pestis, Enterobacter sp. 638, Shewanella putrefaciens, Acidiphilium cryptum, Thermotoga petrophila, Parabacteroides distasonis, Thermosipho melanesiensis, Actinobacillus succinogenes, pseudotuberculosis, Clostridium botulinum, Shewanella sediminis, Shewanella pealeana, Desulfococcus oleovorans, Petrotoga mobilis, Salmonella enterica, Microcystis aeruginosa, Thermoanaerobacter sp. X514, Thermoanaerobacter pseudethanolicus, Shewanella woodyi, Cyanothece sp. ATCC 51142, Burkholderia ambifaria, Natranaerobius thermophilus, Porphyromonas gingivalis, Shigella boydii, Chloroherpeton thalassium, Proteus mirabilis, Acidithiobacillus ferrooxidans, Vibrio fischeri, Klebsiella pneumoniae, Thermodesulfovibrio yellowstonii, Cyanothece sp. PCC 8801, Cyanothece sp. PCC 7424, Escherichia fergusonii, Vibrio splendidus, Halothermothrix orenii, Desulfitobacterium hafniense, Tolumonas auensis, Desulfovibrio magneticus, Edwardsiella ictaluri, Kosmotoga olearia, Desulfovibrio salexigens, Pectobacterium carotovorum, Pseudomonas stutzeri, Pseudomonas aeruginosa, Desulfovibrio vulgaris, Paracoccus pantotrophus, Acidithiobacillus ferridurans, Desulfovibrio desulfuricans, Shewanella frigidimarina, Shewanella sp. MR-4, Shewanella sp. MR-7, Shigella flexneri, Lawsonia intracellularis, Moorella thermoacetica, Rhodospirillum rubrum, Shigella dysenteriae, Burkholderia sp. 383, Geobacter metallireducens, Anabaena variabilis, Shigella sonnei, Paracoccus denitrificans, Bacteroides fragilis, Zymomonas mobilis, succiniciproducens, Pectobacterium atrosepticum, Photobacterium profundum, Rhodobacter capsulatus, Geobacter sulfurreducens, Vibrio vulnificus, Vibrio parahaemolyticus, Clostridium tetani, thetaiotaomicron, Shewanella oneidensis, Photobacterium phosphoreum, Chlorobium tepidum, Thermoanaerobacter tengcongensis, Fusobacterium nucleatum, Clostridium perfringens, acetobutylicum, Thermotoga maritima; source RHEA
NADP(+) => Hydrogen Ion; enzyme: Enoyl-[acyl-carrier-protein] reductase [NADPH] FabL; found in 13 microbes, among them Bacillus subtilis, Staphylococcus aureus, Saccharomyces cerevisiae, Schizosaccharomyces pombe, Debaryomyces hansenii, Yarrowia lipolytica, Kluyveromyces lactis, Candida glabrata, Eremothecium gossypii, Candida tropicalis; source RHEA
Hydrogen sulfide => di-mu-Sulfido-diiron(1+); enzyme: Sulfite reductase [ferredoxin]; found in 7 microbes, among them Synechococcus elongatus, Synechocystis sp. PCC 6803, Mycobacterium tuberculosis, Mycobacterium avium, Mycobacterium bovis; source RHEA
Propylene glycol => D-Lactaldehyde; enzyme: Lactaldehyde reductase; found in 2 microbes, among them Escherichia coli; source RHEA
L-Methionine => L-Cysteine; enzyme: Peptide methionine sulfoxide reductase MsrB; found in 212 microbes, among them Methanothermobacter thermautotrophicus, Methanosarcina barkeri, Methanosarcina mazei, Listeria welshimeri, Burkholderia cenocepacia, Yersinia enterocolitica, Burkholderia mallei, Polaromonas naphthalenivorans, Lactococcus lactis, Methylibium petroleiphilum, Acinetobacter baumannii, Herminiimonas arsenicoxydans, Burkholderia vietnamiensis, Yersinia pestis, mendocina, Vibrio cholerae, Synechococcus sp. RCC307, Staphylococcus aureus, Pseudomonas putida, Klebsiella pneumoniae, Pseudomonas aeruginosa, pseudotuberculosis, amyloliquefaciens, Escherichia coli, Bacillus pumilus, Serratia proteamaculans, Burkholderia multivorans, Salmonella enterica, Acaryochloris marina, Lysinibacillus sphaericus, Burkholderia ambifaria, Xylella fastidiosa, tasmaniensis, Cellvibrio japonicus, Alteromonas mediterranea, Escherichia fergusonii, Listeria monocytogenes, Thioalkalivibrio sp. HL-EbGR7, Caulobacter crescentus, Staphylococcus carnosus, Streptococcus equi, Azotobacter vinelandii, Pseudomonas fluorescens, Teredinibacter turnerae, Variovorax paradoxus, Pectobacterium carotovorum, Enterococcus faecalis, Helicobacter pylori, Treponema pallidum, Streptococcus pneumoniae, Streptococcus pyogenes, Neisseria gonorrhoeae, Haemophilus influenzae, Mycoplasma genitalium, Bacillus subtilis, Brucella melitensis, Brucella suis, Mycoplasma pneumoniae, Alkalilimnicola ehrlichii, Clostridium perfringens, Shigella flexneri, Polaromonas sp. JS666, Pseudomonas entomophila, Chromohalobacter salexigens, Ligilactobacillus salivarius, Saccharophagus degradans, Hahella chejuensis, Burkholderia thailandensis, Shigella boydii, Shigella dysenteriae, Burkholderia sp. 383, Burkholderia pseudomallei, Streptococcus agalactiae, Thiobacillus denitrificans, Shigella sonnei, Dechloromonas aromatica, Pseudomonas syringae, Staphylococcus saprophyticus, Staphylococcus haemolyticus, Staphylococcus epidermidis, Bacillus clausii, Bacillus licheniformis, Leifsonia xyli, Pectobacterium atrosepticum, Acinetobacter sp. ADP1, Desulfovibrio vulgaris; source RHEA
L-Cysteine => L-Methionine; enzyme: Peptide methionine sulfoxide reductase 2; found in 1 microbe, among them Saccharomyces cerevisiae; source RHEA
Hydrogen Ion => Adenosine phosphosulfate; enzyme: Adenylylsulfate reductase subunit alpha; found in 1 microbe, among them Desulfovibrio gigas; source RHEA
di-mu-Sulfido-diiron(2+) => di-mu-Sulfido-diiron(1+); enzyme: 4-hydroxy-3-methylbut-2-enyl diphosphate reductase; found in 437 microbes, among them Aeromonas hydrophila, Magnetococcus marinus, Acidothermus cellulolyticus, Mycobacterium ulcerans, Francisella tularensis, Bacillus thuringiensis, Campylobacter fetus, Escherichia coli, Pelobacter carbinolicus, Candidatus Ruthia magnifica, Paracoccus denitrificans, Chlorobium phaeobacteroides, Yersinia enterocolitica, Azoarcus sp. BH72, Neisseria meningitidis, Psychromonas ingrahamii, Mycobacterium vanbaalenii, Marinobacter nauticus, Mycobacterium sp. KMS, bacilliformis, Desulfovibrio vulgaris, Campylobacter jejuni, Prochlorococcus marinus, Methylibium petroleiphilum, Acinetobacter baumannii, Actinobacillus pleuropneumoniae, Rhodobacter sphaeroides, Mycobacterium sp. JLS, thermodenitrificans, Corynebacterium glutamicum, Chlorobium phaeovibrioides, Aeromonas salmonicida, Mycobacterium gilvum, Yersinia pestis, Enterobacter sp. 638, mendocina, Candidatus Vesicomyosocius okutanii, Dehalococcoides sp. BAV1, Geobacter uraniireducens, Synechococcus sp. WH 7803, Synechococcus sp. RCC307, Thermotoga petrophila, Haemophilus influenzae, Pseudomonas putida, Psychrobacter sp. PRwf-1, Bacteroides vulgatus, Parabacteroides distasonis, Nitratiruptor sp. SB155-2, Sulfurovum sp. NBC37-1, Klebsiella pneumoniae, Alkaliphilus metalliredigens, Actinobacillus succinogenes, Ochrobactrum anthropi, pseudotuberculosis, Bacillus cytotoxicus, Campylobacter curvus, Anaeromyxobacter sp. Fw109-5, Campylobacter hominis, Cronobacter sakazakii, amyloliquefaciens, Campylobacter concisus, Citrobacter koseri, Thermotoga lettingae, Bacillus pumilus, Serratia proteamaculans, Shewanella pealeana, Dinoroseobacter shibae, Alkaliphilus oremlandii, Petrotoga mobilis, Bartonella tribocorum, Salmonella enterica, Bacillus weihenstephanensis, Chlamydia trachomatis, Acaryochloris marina, Microcystis aeruginosa, Thermoanaerobacter sp. X514, Thermoanaerobacter pseudethanolicus, Xanthomonas campestris, Shewanella halifaxensis, Francisella philomiragia, Xylella fastidiosa, Haemophilus somnus, Lysinibacillus sphaericus, Thermotoga sp. RQ2, Streptomyces griseus, Cyanothece sp. ATCC 51142, Synechococcus sp. PCC 7002, Exiguobacterium sibiricum, Opitutus terrae, Stenotrophomonas maltophilia, Beijerinckia indica, Nostoc punctiforme, Treponema pallidum, Brucella abortus, Xanthomonas oryzae, Shigella boydii, Helicobacter pylori, tasmaniensis, Wolbachia endosymbiont of Culex quinquefasciatus, Geobacter lovleyi, Chlorobium limicola, Rhizobium etli, Chlorobaculum parvum, Chloroherpeton thalassium, Proteus mirabilis, Phenylobacterium zucineum, Neisseria gonorrhoeae, Prosthecochloris aestuarii, Pelodictyon phaeoclathratiforme, Anaeromyxobacter sp. K, Geobacter bemidjiensis, Acidithiobacillus ferrooxidans, Vibrio fischeri, Dictyoglomus thermophilum, Rhizobium leguminosarum, Aliivibrio salmonicida, Candidatus Azobacteroides pseudotrichonymphae, Anoxybacillus flavithermus, Bacillus cereus, Cyanothece sp. PCC 8801; source RHEA
3-hydroxybenzoyl-CoA => 3-hydroxycyclohexa-1,5-diene-1-carbonyl-CoA; enzyme: Benzoyl-CoA reductase subunit C; found in 4 microbes, among them Thauera aromatica; source RHEA
Succinic acid => fumarate; enzyme: Fumarate reductase iron-sulfur subunit; found in 18 microbes, among them Helicobacter pylori, Escherichia coli, Shigella flexneri, Wolinella succinogenes, Proteus vulgaris, Haemophilus influenzae, Mycobacterium bovis, Mycobacterium tuberculosis; source RHEA
Tetra-mu3-sulfido-tetrairon(2+) => Tetra-mu3-sulfido-tetrairon(1+); enzyme: Light-independent protochlorophyllide reductase iron-sulfur ATP-binding protein; found in 219 microbes, among them Chlorobium phaeobacteroides, Halorhodospira halophila, Prochlorococcus marinus, Rhodobacter sphaeroides, Chlorobium phaeovibrioides, Bradyrhizobium sp. ORS278, Bradyrhizobium sp. BTAi1, Synechococcus sp. WH 7803, Synechococcus sp. RCC307, Roseiflexus sp. RS-1, Roseiflexus castenholzii, Dinoroseobacter shibae, Methylobacterium extorquens, Acaryochloris marina, Microcystis aeruginosa, Heliobacterium modesticaldum, Methylobacterium sp. 4-46, Methylobacterium radiotolerans, Cyanothece sp. ATCC 51142, Synechococcus sp. PCC 7002, Methylobacterium populi, Nostoc punctiforme, Chlorobium limicola, Rhodopseudomonas palustris, Chlorobaculum parvum, Chloroherpeton thalassium, Prosthecochloris aestuarii, Pelodictyon phaeoclathratiforme, Rhodospirillum centenum, Cyanothece sp. PCC 8801, Cyanothece sp. PCC 7424, Methylobacterium chloromethanicum, Methylocella silvestris, Chloroflexus aggregans, Cyanothece sp. PCC 7425, Chloroflexus sp. Y-400-fl, Rhodobacter capsulatus, Synechocystis sp. PCC 6803, Synechococcus elongatus, Leptolyngbya boryana, Synechococcus sp. CC9311, Trichodesmium erythraeum, Roseobacter denitrificans, Jannaschia sp. CCS1, Synechococcus sp. JA-2-3B'a(2-13), Synechococcus sp. JA-3-3Ab, Rhodospirillum rubrum, Synechococcus sp. CC9605, Chlorobium chlorochromatii, Synechococcus sp. CC9902, Chlorobium luteolum, Anabaena variabilis; source RHEA
Dimethylsulfide => Dimethyl sulfoxide; enzyme: Putative dimethyl sulfoxide reductase catalytic subunit A; found in 5 microbes; source RHEA
Tetra-mu3-sulfido-tetrairon(2+) => Tetra-mu3-sulfido-tetrairon(1+); enzyme: 4-hydroxybenzoyl-CoA reductase subunit gamma; found in 3 microbes, among them Thauera aromatica; source RHEA
Tetra-mu3-sulfido-tetrairon(2+) => Tetra-mu3-sulfido-tetrairon(1+); enzyme: Benzoyl-CoA reductase subunit C; found in 4 microbes, among them Thauera aromatica; source RHEA
Hydrogen sulfide => Sulfur; enzyme: Sulfide-quinone reductase; found in 3 microbes, among them Acidianus ambivalens, Acidithiobacillus ferrooxidans, Aquifex aeolicus; source RHEA
NAD => Hydrogen Ion; enzyme: NADH-dependent flavin reductase StyB; found in 16 microbes, among them Pseudomonas fluorescens, Mycobacterium tuberculosis, Rhodococcus jostii, Klebsiella oxytoca, Escherichia coli, Thermus thermophilus, Acinetobacter sp. ADP1, Acinetobacter baumannii, Lactobacillus johnsonii, Rhodococcus sp., Salmonella enterica, Kitasatospora aureofaciens; source RHEA
Hydrogen Ion => NAD; enzyme: Flavin-dependent trigonelline monooxygenase, reductase component; found in 1 microbe, among them Acinetobacter sp. ADP1; source RHEA
NADP(+) => Hydrogen Ion; enzyme: F420-dependent NADP reductase; found in 5 microbes, among them Methanothermobacter marburgensis, Methanothermobacter thermautotrophicus, Archaeoglobus fulgidus, Methanogenium organophilum, Methanocaldococcus jannaschii; source RHEA
di-mu-Sulfido-diiron(1+) => di-mu-Sulfido-diiron(2+); enzyme: 3-ketosteroid-9-alpha-monooxygenase, oxygenase component; found in 10 microbes, among them Mycobacterium smegmatis, Rhodococcus rhodochrous, Mycobacterium tuberculosis; source RHEA
di-mu-Sulfido-diiron(1+) => di-mu-Sulfido-diiron(2+); enzyme: Putidaredoxin reductase CamA; found in 1 microbe, among them Pseudomonas putida; source RHEA
Hydrogen Ion => NADP(+); enzyme: NADPH-dependent 1-acyldihydroxyacetone phosphate reductase; found in 2 microbes, among them Saccharomyces cerevisiae, Schizosaccharomyces pombe; source RHEA
Hydrogen Ion => NADP(+); enzyme: Putative enoyl reductase C646.07c; found in 1 microbe, among them Schizosaccharomyces pombe; source RHEA
NADP(+) => Hydrogen Ion; enzyme: Polyprenol reductase; found in 1 microbe, among them Saccharomyces cerevisiae; source RHEA
NAD => Hydrogen Ion; enzyme: 3-alpha-hydroxysteroid dehydrogenase/carbonyl reductase; found in 2 microbes, among them Pseudomonas sp., Comamonas testosteroni; source RHEA
NADP(+) => Hydrogen Ion; enzyme: 3-alpha-hydroxysteroid dehydrogenase/carbonyl reductase; found in 2 microbes, among them Pseudomonas sp., Comamonas testosteroni; source RHEA
NADP(+) => Hydrogen Ion; enzyme: 3-keto-steroid reductase; found in 5 microbes, among them Debaryomyces hansenii, Yarrowia lipolytica, Kluyveromyces lactis, Candida glabrata, Eremothecium gossypii; source RHEA
Cholesterol => Cholest-5-en-3-one; enzyme: 3 beta-hydroxysteroid dehydrogenase/Delta 5-->4-isomerase; found in 2 microbes, among them Mycobacterium tuberculosis; source RHEA
dihydrourocanate => Urocanic acid; enzyme: Urocanate reductase; found in 6 microbes; source RHEA
Tetra-mu3-sulfido-tetrairon(2+) => Tetra-mu3-sulfido-tetrairon(1+); enzyme: Digeranylgeranylglycerophospholipid reductase; found in 12 microbes, among them Methanosaeta thermophila, labreanum, marisnigri, Methanoregula boonei, Methanosphaerula palustris, Methanocella arvoryzae, Methanococcoides burtonii, Methanospirillum hungatei, Methanosarcina barkeri, Methanosarcina mazei, Methanosarcina acetivorans; source RHEA
Tetra-mu3-sulfido-tetrairon(1+) => Tetra-mu3-sulfido-tetrairon(2+); enzyme: Digeranylgeranylglycerophospholipid reductase; found in 12 microbes, among them Methanosaeta thermophila, labreanum, marisnigri, Methanoregula boonei, Methanosphaerula palustris, Methanocella arvoryzae, Methanococcoides burtonii, Methanospirillum hungatei, Methanosarcina barkeri, Methanosarcina mazei, Methanosarcina acetivorans; source RHEA
di-mu-Sulfido-diiron(2+) => di-mu-Sulfido-diiron(1+); enzyme: Chlorophyllide reductase subunit Z; found in 10 microbes, among them Rhodobacter sphaeroides, Rhodobacter capsulatus, Roseobacter denitrificans, Rubrivivax gelatinosus, Erythrobacter longus; source RHEA
TG(18:1(9Z)/18:1(9Z)/18:1(9Z)) => (9Z)-octadecenoic acid; enzyme: Triacylglycerol lipase; found in 5 microbes, among them Mycobacterium tuberculosis, Saccharomyces cerevisiae; source RHEA
TG(18:1(9Z)/18:1(9Z)/18:1(9Z)) => (9Z)-octadecenoic acid; enzyme: Triacylglycerol lipase 4; found in 4 microbes, among them Saccharomyces cerevisiae; source RHEA
Hydrogen Ion => NAD; enzyme: Enoyl-[acyl-carrier-protein] reductase [NADH]; found in 1 microbe, among them Mycobacterium tuberculosis; source RHEA
Hydrogen Ion => NADP(+); enzyme: 3-oxoacyl-[acyl-carrier-protein] reductase FabG; found in 1 microbe, among them Escherichia coli; source RHEA
Hydrogen Ion => NADP(+); enzyme: Enoyl-[acyl-carrier-protein] reductase [NADPH] FabL; found in 1 microbe, among them Bacillus subtilis; source RHEA
Phosphate => Hydrogen Ion; enzyme: Putative [LysW]-L-2-aminoadipate/[LysW]-L-glutamate phosphate reductase; found in 23 microbes, among them Cenarchaeum symbiosum, Pyrobaculum islandicum, Pyrobaculum calidifontis, Ignicoccus hospitalis, Caldivirga maquilingensis, Nitrosopumilus maritimus, Thermoproteus neutrophilus, Pyrococcus horikoshii, Haloquadratum walsbyi, Natronomonas pharaonis, Sulfolobus acidocaldarius, Thermococcus kodakarensis, Haloarcula marismortui, Picrophilus torridus, Pyrococcus furiosus, Pyrobaculum aerophilum, Sulfolobus tokodaii, Sulfolobus solfataricus, Pyrococcus abyssi, Aeropyrum pernix, Thermomicrobium roseum, Thermus thermophilus, Deinococcus radiodurans; source RHEA
di-mu-Sulfido-diiron(1+) => L-Cysteine; enzyme: Ferredoxin-thioredoxin reductase, catalytic chain; found in 1 microbe, among them Synechocystis sp. PCC 6803; source RHEA
5,6,7,8-Tetrahydromethanopterin => 7,8-dihydromethanopterin; enzyme: Dihydromethanopterin reductase (acceptor); found in 2 microbes, among them Methanocaldococcus jannaschii, Methanosarcina mazei; source RHEA
Hydrogen sulfide => Sulfite; enzyme: Coenzyme F420-dependent sulfite reductase; found in 1 microbe, among them Methanocaldococcus jannaschii; source RHEA
L-Cysteine => Arsenite; enzyme: Arsenate reductase; found in 39 microbes, among them thermodenitrificans, Staphylococcus aureus, Bacillus cytotoxicus, Bacillus cereus, Macrococcus caseolyticus, Brevibacillus brevis, Bacillus anthracis, Bacillus subtilis, Staphylococcus xylosus, Staphylococcus saprophyticus, Staphylococcus haemolyticus, Staphylococcus epidermidis, Bacillus clausii, Bacillus licheniformis, Bacillus thuringiensis, Oceanobacillus iheyensis, Bacillus megaterium, Bacillus halodurans; source RHEA
Hydrogen Ion => NADP(+); enzyme: Probable 2,4-dienoyl-CoA reductase [(2E)-enoyl-CoA-producing]; found in 2 microbes, among them Bacillus subtilis, Escherichia coli; source RHEA
Hydrogen Ion => NADP(+); enzyme: Peroxisomal 2,4-dienoyl-CoA reductase SPS19 [(3E)-enoyl-CoA-producing]; found in 1 microbe, among them Saccharomyces cerevisiae; source RHEA
di-mu-Sulfido-diiron(1+) => di-mu-Sulfido-diiron(2+); enzyme: Caffeyl-CoA reductase-Etf complex subunit CarC; found in 3 microbes; source RHEA
Hydrogen sulfide => L-Cysteine; enzyme: Sulfite reductase, dissimilatory-type subunit alpha; found in 6 microbes, among them Archaeoglobus fulgidus, Allochromatium vinosum, Desulfovibrio vulgaris, Desulfovibrio gigas; source RHEA
Hydrogen Ion => Sodium; enzyme: Na(+)-translocating NADH-quinone reductase subunit D; found in 327 microbes, among them Aeromonas hydrophila, Shewanella sp. ANA-3, Yersinia enterocolitica, Neisseria meningitidis, Shewanella sp. W3-18-1, Shewanella amazonensis, Psychromonas ingrahamii, Marinobacter nauticus, Shewanella baltica, Actinobacillus pleuropneumoniae, Shewanella loihica, Aeromonas salmonicida, Yersinia pestis, Stutzerimonas stutzeri, mendocina, Shewanella putrefaciens, Dichelobacter nodosus, Vibrio cholerae, Haemophilus influenzae, Psychrobacter sp. PRwf-1, Klebsiella pneumoniae, Pseudomonas aeruginosa, Actinobacillus succinogenes, Marinomonas sp. MWYL1, pseudotuberculosis, Shewanella sediminis, Serratia proteamaculans, Shewanella pealeana, Chlamydia trachomatis, Shewanella halifaxensis, Haemophilus somnus, Shewanella woodyi, Cellvibrio japonicus, Proteus mirabilis, Neisseria gonorrhoeae, Vibrio fischeri, Aliivibrio salmonicida, Vibrio splendidus, Shewanella piezotolerans, Haemophilus parasuis, Azotobacter vinelandii, Tolumonas auensis, Teredinibacter turnerae, Desulfovibrio salexigens, Shewanella frigidimarina, Shewanella sp. MR-4, Shewanella sp. MR-7, Alcanivorax borkumensis, Shewanella denitrificans, Pseudoalteromonas atlantica; source RHEA
NADP(+) => Hydrogen Ion; enzyme: Very-long-chain 3-oxoacyl-CoA reductase; found in 38 microbes, among them Aspergillus clavatus, Aspergillus fischeri, Aspergillus niger, Scheffersomyces stipitis, Pyricularia oryzae, Meyerozyma guilliermondii, Lodderomyces elongisporus, Histoplasma capsulatum, Botrytis cinerea, Saccharomyces cerevisiae, Sclerotinia sclerotiorum, Vanderwaltozyma polyspora, Coprinopsis cinerea, Malassezia globosa, Laccaria bicolor, Aspergillus fumigatus, Podospora anserina, Pyrenophora tritici-repentis, Cryptococcus neoformans, Aspergillus terreus, Parastagonospora nodorum, Schizosaccharomyces pombe, Coccidioides immitis, Chaetomium globosum, Aspergillus oryzae, Ustilago maydis, Candida albicans, Aspergillus nidulans, Debaryomyces hansenii, Yarrowia lipolytica, Kluyveromyces lactis, Candida glabrata, Eremothecium gossypii, Neurospora crassa; source RHEA
Tetracycline => 5a,11a-Dehydrotetracycline; enzyme: 5a,11a-dehydrotetracycline/5a,11a-dehydrooxytetracycline reductase; found in 1 microbe, among them Streptomyces rimosus; source RHEA
Oxytetracycline => 5a,11a-Dehydrooxytetracycline; enzyme: 5a,11a-dehydrotetracycline/5a,11a-dehydrooxytetracycline reductase; found in 1 microbe, among them Streptomyces rimosus; source RHEA
Hydrogen sulfide => Thiosulfate; enzyme: Thiosulfate reductase molybdopterin-containing subunit PhsA; found in 1 microbe, among them Salmonella enterica; source RHEA
Hydrogen Ion => Water; enzyme: Hydroperoxy fatty acid reductase Gpx2; found in 2 microbes, among them Synechocystis sp. PCC 6803; source RHEA
Hydrogen Ion => diphosphate; enzyme: Carboxylic acid reductase; found in 5 microbes, among them Mycobacterium marinum, Segniliparus rugosus, Mycobacterium tuberculosis, Neurospora crassa; source RHEA
Hydrogen Ion => diphosphate; enzyme: Carboxylic acid reductase; found in 1 microbe, among them Neurospora crassa; source RHEA
L-Methionine => Methionine sulfoxide; enzyme: Protein-methionine-sulfoxide reductase catalytic subunit MsrP; found in 81 microbes, among them Escherichia coli, Actinobacillus pleuropneumoniae, Actinobacillus succinogenes, Cronobacter sakazakii, Serratia proteamaculans, Salmonella enterica, Caulobacter sp. K31, Haemophilus somnus, Shigella boydii, tasmaniensis, Rhizobium etli, Anaeromyxobacter sp. K, Escherichia fergusonii, Anaeromyxobacter dehalogenans, Rhizobium sp. NGR234, Pectobacterium carotovorum, Dechlorosoma suillum, Brucella melitensis, Brucella suis, Agrobacterium tumefaciens, Magnetospirillum magneticum, Shigella dysenteriae, Shigella sonnei, Gluconobacter oxydans, Ruegeria pomeroyi, Methylococcus capsulatus, Burkholderia mallei, Burkholderia pseudomallei, pseudotuberculosis, Pectobacterium atrosepticum, Wolinella succinogenes, Chromobacterium violaceum, Haemophilus ducreyi, Pseudomonas syringae, Pseudomonas putida, Xanthomonas campestris, Xanthomonas citri, Ralstonia solanacearum, Yersinia pestis, Sinorhizobium meliloti, Caulobacter crescentus, Pasteurella multocida, Pseudomonas aeruginosa, Campylobacter jejuni, Deinococcus radiodurans; source RHEA
formate => Water; enzyme: Anaerobic ribonucleoside-triphosphate reductase; found in 4 microbes, among them Escherichia coli, Haemophilus influenzae, Salmonella enterica, Escherichia virus T4; source RHEA
Hydrogen sulfide => L-Cysteine; enzyme: Dissimilatory sulfite reductase MccA; found in 2 microbes, among them Wolinella succinogenes, Shewanella oneidensis; source RHEA
Phosphate => Hydrogen Ion; enzyme: Putative [LysW]-L-2-aminoadipate/[LysW]-L-glutamate phosphate reductase; found in 20 microbes, among them Cenarchaeum symbiosum, Pyrobaculum islandicum, Pyrobaculum calidifontis, Ignicoccus hospitalis, Caldivirga maquilingensis, Nitrosopumilus maritimus, Thermoproteus neutrophilus, Pyrococcus horikoshii, Haloquadratum walsbyi, Natronomonas pharaonis, Sulfolobus acidocaldarius, Thermococcus kodakarensis, Haloarcula marismortui, Picrophilus torridus, Pyrococcus furiosus, Pyrobaculum aerophilum, Sulfolobus tokodaii, Sulfolobus solfataricus, Pyrococcus abyssi, Aeropyrum pernix; source RHEA
NADP(+) => Hydrogen Ion; enzyme: Long-chain acyl-[acyl-carrier-protein] reductase; found in 2 microbes, among them Synechococcus elongatus, Synechocystis sp. PCC 6803; source RHEA
NAD => Hydrogen Ion; enzyme: Long-chain acyl-[acyl-carrier-protein] reductase; found in 2 microbes, among them Synechococcus elongatus, Synechocystis sp. PCC 6803; source RHEA
Tetra-mu3-sulfido-tetrairon(2+) => Tetra-mu3-sulfido-tetrairon(1+); enzyme: Digeranylgeranylglycerophospholipid reductase; found in 13 microbes, among them Methanosaeta thermophila, labreanum, marisnigri, Methanoregula boonei, Methanosphaerula palustris, Haloferax volcanii, Methanocella arvoryzae, Methanococcoides burtonii, Methanospirillum hungatei, Methanosarcina barkeri, Methanosarcina mazei, Methanosarcina acetivorans; source RHEA
NADP(+) => Hydrogen Ion; enzyme: Putative dihydroflavonol 4-reductase; found in 1 microbe, among them Synechocystis sp. PCC 6803; source RHEA

Reaction type: Reduction